2-hydroxyestradiol
Mus musculus, Comparative Toxicogenomics Database, MeSH C001390

Interactions in context:
- 2-hydroxyestradiol promotes the reaction [Tetrachlorodibenzodioxin results in increased activity of CYP1A1 protein] (PMID 12093619)
